MNXR158385: Alpha-N-Acetylneuraminate Alpha-2, 8-Sialyltransferase

Reaction: CMP (MNXM1103302) + GT1b (homo sapiens) (MNXM8695) = CMP-N-acetyl-beta-neuraminate (MNXM1103953) + GD1a (homo sapiens) (MNXM8637)
Not balanced or not checked.
Compounds:
- CMP (MNXM1103302; chebi:60377), C9H12N3O8P, charge -2, SMILES NC1=NC(=O)N([C@@H]2O[C@H](COP(=O)([O-])[O-])[C@@H](O)[C@H]2O)C=C1
- GT1b (homo sapiens) (MNXM8695; biggM:gt1b_hs), C78H127N5O47*, charge -3, SMILES [*]C(=O)N[C@@H](CO[C@@H]1O[C@H](CO)[C@@H](O[C@@H]2O[C@H](CO)[C@H](O[C@@H]3O[C@H](CO)[C@H](O)[C@H](O[C@@H]4O[C@H](CO)[C@H](O)[C@H](O[C@]5(C(=O)[O-])C[C@H](O)[C@@H](NC(C)=O)C([C@H](O)[C@H](O)CO)O5)[C@H]4O)[C@H]3NC(C)=O)[C@H](O[C@]3(C(=O)[O-])C[C@H](O)[C@@H](NC(C)=O)C([C@H](O)[C@@H](CO)O[C@]4(C(=O)[O-])C[C@H](O)[C@@H](NC(C)=O)C([C@H](O)[C@H](O)CO)O4)O3)[C@H]2O)[C@H](O)[C@H]1O)[C@H](O)/C=C/CCCCCCCCCCCCC
- CMP-N-acetyl-beta-neuraminate (MNXM1103953; chebi:57812), C20H29N4O16P, charge -2, SMILES CC(=O)N[C@H]1[C@H]([C@H](O)[C@H](O)CO)O[C@](OP(=O)([O-])OC[C@H]2O[C@@H](N3C=CC(N)=NC3=O)[C@H](O)[C@@H]2O)(C(=O)[O-])C[C@@H]1O
- GD1a (homo sapiens) (MNXM8637; biggM:gd1a_hs), C67H111N4O39*, charge -2, SMILES [*]C(=O)N[C@@H](CO[C@@H]1O[C@H](CO)[C@@H](O[C@@H]2O[C@H](CO)[C@H](O[C@@H]3O[C@H](CO)[C@H](O)[C@H](O[C@@H]4O[C@H](CO)[C@H](O)[C@H](O[C@]5(C(=O)[O-])C[C@H](O)[C@@H](NC(C)=O)[C@H]([C@H](O)[C@H](O)CO)O5)[C@H]4O)[C@H]3NC(C)=O)[C@H](O[C@]3(C(=O)[O-])C[C@H](O)[C@@H](NC(C)=O)[C@H]([C@H](O)[C@H](O)CO)O3)[C@H]2O)[C@H](O)[C@H]1O)[C@H](O)/C=C/CCCCCCCCCCCCC

The same reaction in each source database:
- BiGG HMR_0853 (Alpha-N-Acetylneuraminate Alpha-2, 8-Sialyltransferase): CMP C9H12N3O8P + H+ + GT1b (homo sapiens) = CMP-N-acetylneuraminate + GD1a (homo sapiens)
